AMD1P3 (Homo sapiens): relations recorded in Comparative Toxicogenomics Database

AMD1P3 is affected by sodium arsenite [PMID 34032870].